MNXR194406: reaction in the MetaNetX namespace

Reaction: verruculide A (MNXM1119464) + 2-oxoglutarate (MNXM1368744) + O2 (MNXM735438) = chrodrimanin T (MNXM1119465) + CO2 (MNXM13) + succinate (MNXM25)
Mass and charge balanced.
Compounds:
- verruculide A (MNXM1119464; chebi:156413), C25H30O5, charge 0, SMILES C[C@@H]1CC2=C3C[C@H]4[C@@]5(C)C=CC(=O)C(C)(C)[C@@H]5CC[C@]4(C)OC3=CC(O)=C2C(=O)O1
- 2-oxoglutarate (MNXM1368744; chebi:16810), C5H4O5, charge -2, SMILES O=C([O-])CCC(=O)C(=O)[O-]
- O2 (MNXM735438; chebi:15379), O2, charge 0, SMILES O=O
- chrodrimanin T (MNXM1119465; chebi:156414), C25H30O6, charge 0, SMILES C[C@H]1OC(=O)C2=C(O)C=C3O[C@@]4(C)CC[C@H]5C(C)(C)C(=O)C=C[C@]5(C)[C@@H]4CC3=C2[C@H]1O
- CO2 (MNXM13; chebi:16526), CO2, charge 0, SMILES O=C=O
- succinate (MNXM25; chebi:30031), C4H4O4, charge -2, SMILES O=C([O-])CCC(=O)[O-]

The same reaction in each source database:
- Rhea 65304: verruculide A + 2-oxoglutarate + O2 = chrodrimanin T + succinate + CO2
